N(7)-methylguanine-tRNA biosynthesis in Geobacillus sp. (strain WCH70)

Class: tRNA modification

Member: tRNA (guanine-N(7)-)-methyltransferase, gene trmB (GWCH70_2748), UniProt C5D6C2, EC 2.1.1.33
  guanosine(46) in tRNA + S-adenosyl-L-methionine = N(7)-methylguanosine(46) in tRNA + S-adenosyl-L-homocysteine [RHEA:42708]
  Function: Catalyzes the formation of N(7)-methylguanine at position 46 (m7G46) in tRNA.
  Evidence for the pathway: by sequence model
